Kinase or kinase group: Abl drome
Species: Drosophila melanogaster
Database: Phospho.ELM

Substrates and sites (1):
- Hem (HEM-protein): Y482 VKQVEDNELFYFRPFRLDWFR; PMID 19398577
